AMP biosynthesis via de novo pathway in Hyphomonas neptunium (strain ATCC 15444)

Class: Purine metabolism

Sub-pathway: AMP from IMP
Step 1 of 2: Adenylosuccinate synthetase, gene purA (HNE_3124), UniProt Q0BXJ3, EC 6.3.4.4
  IMP + L-aspartate + GTP = N(6)-(1,2-dicarboxyethyl)-AMP + GDP + phosphate + 2 H(+) [RHEA:15753]
  Cofactors: Mg(2+)
  Location: Cytoplasm
  Function: Plays an important role in the de novo pathway of purine nucleotide biosynthesis. Catalyzes the first committed step in the biosynthesis of AMP from IMP.
  Evidence for the pathway: by sequence model
